Regulon: ArsR regulon
Organism: Mycobacterium marinum M
Source: RegPrecise 3
Regulator type: Transcription factor
Regulation mode: repressor
Size: 3 genes in 1 operons
Method: comparative genomics reconstruction; positions are relative to the first gene's start codon
Biological process: Arsenic resistance
Effector: Arsenite; Arsenate
Regulator family: ArsR
Regulator locus tag: MMAR_2056
Regulog: ArsR - Mycobacteriaceae

Regulated operons:
- PF00903-arsR-arsB. Site: CCTTGACATATATCAAAA at -82 (score 5.6). Genes: PF00903 (MMAR_2057): Glyoxalase/Bleomycin resistance protein/Dioxygenase superfamily; arsR (MMAR_2056): Arsenic resistance transcriptional regulator ArsR, ArsR family; arsB (MMAR_2055): Arsenite efflux membrane protein.
